MNXR150857: RXN-9487.c

Reaction: 1'-hydroxyversicolorone (MNXM105643) + H(+) (MNXM1) + O2 (MNXM735438) + NADPH (MNXM738702) = NADP(+) (MNXM5) + (2S,3S)-versiconal hemiacetal acetate (MNXM741466) + H2O (WATER)
Mass and charge balanced.
Compounds:
- 1'-hydroxyversicolorone (MNXM105643; chebi:77907), C20H15O8, charge -1, SMILES CC(=O)CC[C@H]1C2=C(C=C3C(=O)C4=C(C(=O)C3=C2O)C(O)=CC([O-])=C4)O[C@@H]1O
- H(+) (MNXM1; mnx:PROTON), H, charge 1, SMILES [H+]
- O2 (MNXM735438; chebi:15379), O2, charge 0, SMILES O=O
- NADPH (MNXM738702; chebi:57783), C21H26N7O17P3, charge -4, SMILES NC(=O)C1=CN([C@@H]2O[C@H](COP(=O)([O-])OP(=O)([O-])OC[C@H]3O[C@@H](N4C=NC5=C4N=CN=C5N)[C@H](OP(=O)([O-])[O-])[C@@H]3O)[C@@H](O)[C@H]2O)C=CC1
- NADP(+) (MNXM5; chebi:58349), C21H25N7O17P3, charge -3, SMILES NC(=O)C1=CC=C[N+]([C@@H]2O[C@H](COP(=O)([O-])OP(=O)([O-])OC[C@H]3O[C@@H](N4C=NC5=C4N=CN=C5N)[C@H](OP(=O)([O-])[O-])[C@@H]3O)[C@@H](O)[C@H]2O)=C1
- (2S,3S)-versiconal hemiacetal acetate (MNXM741466; chebi:77975), C20H15O9, charge -1, SMILES CC(=O)OCC[C@H]1C2=C(C=C3C(=O)C4=C(C(=O)C3=C2O)C(O)=CC([O-])=C4)O[C@@H]1O
- H2O (WATER; mnx:WATER), H2O, charge 0, SMILES [H]O[H]

The same reaction in each source database:
- KEGG R10477: 1'-Hydroxyversicolorone + NADPH + H+ + Oxygen <=> Versiconal hemiacetal acetate + NADP+ + H2O
- MetaCyc RXN-9487: H+ + hydroxyversicolorone + NADPH + dioxygen => versiconal hemiacetal acetate + NADP+ + H2O
- Rhea 35703: 1'-hydroxyversicolorone + NADPH + O2 + H(+) = (2S,3S)-versiconal hemiacetal acetate + NADP(+) + H2O
- ModelSEED rxn25614 (RXN-9487.c): NADPH + O2 + H+ + hydroxyversicolorone = H2O + NADP + 3-(2-(acetyloxy)ethyl)-2,3-dihydro-2,4,6,8-tetrahydroxyanthra(2,3-b)furan-5,10-dione
- ModelSEED rxn40268: NADPH + O2 + H+ + 1'-Hydroxyversicolorone = H2O + NADP + Versiconal hemiacetal acetate
